TRPC1: pathway-derived functional interactions
Reactome functional interaction network. Organism: Homo sapiens.

- TRPC1 is acted on by [catalysis] PSEN1, PSEN2.
- TRPC1 is functionally linked, without direction, to [same complex, shared input] STIM1.
- TRPC1 is functionally linked, without direction, to [same complex] TRPC3, TRPC4, TRPC5, TRPC6, TRPC7.